Protoporphyrin-IX biosynthesis in Bacillus cereus (strain ATCC 10987 / NRS 248)

Class: Porphyrin-containing compound metabolism

Sub-pathway: 5-aminolevulinate from L-glutamyl-tRNA(Glu)
Step 1 of 2: Glutamyl-tRNA reductase, gene hemA (BCE_4557), UniProt Q72ZW0, EC 1.2.1.70
  (S)-4-amino-5-oxopentanoate + tRNA(Glu) + NADP(+) = L-glutamyl-tRNA(Glu) + NADPH + H(+) [RHEA:12344]
  Evidence for the pathway: by sequence model
Step 2 of 2: Glutamate-1-semialdehyde 2,1-aminomutase 1, gene hemL1 (BCE_0586), UniProt Q73DX4, EC 5.4.3.8
  (S)-4-amino-5-oxopentanoate = 5-aminolevulinate [RHEA:14265]
  Cofactors: pyridoxal 5'-phosphate
  Location: Cytoplasm
  Evidence for the pathway: by sequence model
Step 2 of 2: Glutamate-1-semialdehyde 2,1-aminomutase 2, gene hemL2 (BCE_4552), UniProt Q72ZW5, EC 5.4.3.8
  (S)-4-amino-5-oxopentanoate = 5-aminolevulinate [RHEA:14265]
  Cofactors: pyridoxal 5'-phosphate
  Location: Cytoplasm
  Evidence for the pathway: by sequence model

Sub-pathway: coproporphyrinogen-III from 5-aminolevulinate
Step 2 of 4: Porphobilinogen deaminase, gene hemC (BCE_4555), UniProt Q72ZW2, EC 2.5.1.61
  4 porphobilinogen + H2O = hydroxymethylbilane + 4 NH4(+) [RHEA:13185]
  Cofactors: dipyrromethane
  Function: Tetrapolymerization of the monopyrrole PBG into the hydroxymethylbilane pre-uroporphyrinogen in several discrete steps.
  Evidence for the pathway: by sequence model
Step 4 of 4: Uroporphyrinogen decarboxylase, gene hemE (BCE_1167), UniProt Q73C99, EC 4.1.1.37
  uroporphyrinogen III + 4 H(+) = coproporphyrinogen III + 4 CO2 [RHEA:19865]
  Location: Cytoplasm
  Evidence for the pathway: by sequence model
